Classical NFKB signalling pathway
The research progress and potential applications of n-3 fatty acids in orthopaedics: a narrative review. Hanze Mao, et al. Br J Nutr. 2025 Jul 14;134(1). PMC12379135, F4

Classical NF-κB signalling pathway. This figure illustrates the main process of the classical NF-κB signalling pathway: pro-inflammatory cytokines and pathogen-associated molecular patterns bind to cell surface receptors, activating the IκB kinase complex. The IκB kinase complex phosphorylates IκB proteins, leading to their degradation and the release of NF-κB (p65/p50). Subsequently, NF-κB translocates to the nucleus, where it binds to specific DNA sequences and initiates the transcription of target genes. These target genes include matrix metalloproteinases, ADAMTS4/5, Runx2 and HIF2α, which are involved in important biological processes such as inflammation, extracellular matrix degradation, osteogenesis and hypoxic response

Possible Homo sapiens genes, matched automatically to the figure's text: TNF, MMP1, MMP3, MMP9, MMP8, MMP7, MMP2, MMP13, ADAMTS5, ADAMTS4, RUNX2
